Relations of Homo sapiens orcinol in HumanCyc, through Pathway Commons
These relations were computed from reaction records, so a cited paper may support only one of the underlying steps.

orcinol is used to produce 3-Methoxy-5-methylphenol; S-adenosyl-L-homocysteine zwitterion.
orcinol reacts with S-adenosyl-L-methionine zwitterion.